basidioferrin biosynthetic gene cluster (FunBGCs FBGC00604)

Organism: Gelatoporia subvermispora B
Core enzymes: NRPS

Genes, in cluster order
- CsNPS2 (AQX36215.1): nonribosomal peptide synthetase CsNPS2
- SMO1 (CERSUDRAFT_113443; EMD38274.1): L-ornithine N(5)-monooxygenase SMO1

References: PMID 28842536, doi:10.1128/AEM.01478-17